Relations of Homo sapiens ADIPOR2 in Comparative Toxicogenomics Database, through Pathway Commons
Gene-to-gene relations here were derived automatically, often by joining two papers through a shared chemical. They need not mean that one gene acts on the other.

ADIPOR2 has its expression controlled by ADIPOR1 [PMID 25945502].
ADIPOR2 is affected by (+)-catechin [PMID 24763279]; (+)-taxifolin; 17beta-estradiol [PMID 17404688, 19619570, 21185374]; 2,3,7,8-tetrachlorodibenzodioxine [PMID 16214954, 19619570, 34747641]; 4,4'-sulfonyldiphenol [PMID 31601247]; Arsenic [PMID 25304211]; CGP 52608 [PMID 28238834]; Rosiglitazone [PMID 16306350, 16609881]; Schizandrin A; Sodium oleate [PMID 31454063]; Zinc deficiency [PMID 18593933]; aflatoxin B1 [PMID 27153756]; all-trans-retinoic acid [PMID 33167477]; benzo[a]pyrene [PMID 27901495]; benzo[a]pyrene diol epoxide I [PMID 19150397]; bisphenol A [PMID 31601247]; cadmium dichloride [PMID 35183672]; copper(II) sulfate [PMID 19549813]; dexamethasone [PMID 16609881]; hexadecanoic acid [PMID 31454063]; leflunomide [PMID 28988120]; methotrexate [PMID 17400583]; mifepristone [PMID 16609881]; paraquat [PMID 25945502]; parthenolide.
ADIPOR2 is affected by pesticide [PMID 28396702]; piroxicam [PMID 21858171]; progesterone [PMID 17404688, 23018184, 29603059]; tert-butyl hydroperoxide [PMID 15336504]; trichostatin A [PMID 28542535]; urethane [PMID 28818685].
ADIPOR2 is in a complex with RORA.